acyl-lipid omega-6 desaturase (cytochrome b5)
Rhea reaction RHEA:46332

Enzyme classification: EC 1.14.19.22, acyl-lipid omega-6 desaturase (cytochrome b5)
Equation: a (9Z)-octadecenoyl-containing glycerolipid + 2 Fe(II)-[cytochrome b5] + O2 + 2 H(+) = a (9Z,12Z)-octadecadienoyl-containing glycerolipid + 2 Fe(III)-[cytochrome b5] + 2 H2O
Left side:
- a (9Z)-octadecenoyl-containing glycerolipid [oleoyl-containing glycerolipid]: CHEBI:88240; formula C18H33OR, charge 0; SMILES *C(=O)CCCCCCC/C=C\CCCCCCCC
- O2 [dioxygen]: CHEBI:15379; formula O2, charge 0; SMILES O=O
- 2 x Fe(II)-[cytochrome b5]: GENERIC:10438; reactive part Fe(2+) (CHEBI:29033)
- 2 x H(+) [hydron]: CHEBI:15378; formula H, charge 1; SMILES [H+]
Right side:
- a (9Z,12Z)-octadecadienoyl-containing glycerolipid [linoleoyl-containing glycerolipid]: CHEBI:88351; formula C18H31OR, charge 0; SMILES *C(=O)CCCCCCC/C=C\C/C=C\CCCCC
- 2 x Fe(III)-[cytochrome b5]: GENERIC:10439; reactive part Fe(3+) (CHEBI:29034)
- 2 x H2O [water]: CHEBI:15377; formula H2O, charge 0; SMILES O
Reaction SMILES (left to right): *C(=O)CCCCCCC/C=C\CCCCCCCC.[Fe+2].[Fe+2].O=O.[H+].[H+]>>*C(=O)CCCCCCC/C=C\C/C=C\CCCCC.[Fe+3].[Fe+3].[H]O[H].[H]O[H]
Status: approved, chemically balanced.
Gene Ontology function: GO:0050184 acyl-lipid omega-6 desaturase (cytochrome b5) activity
Cross-references: MetaCyc RXN-9669
General form of 1 reaction(s):
- a 1-acyl-2-(9Z)-octadecenoyl-sn-glycero-3-phosphocholine + 2 Fe(II)-[cytochrome b5] + O2 + 2 H(+) = 1-acyl-2-(9Z,12Z)-octadecadienoyl-sn-glycero-3-phosphocholine + 2 Fe(III)-[cytochrome b5] + 2 H2O (RHEA:66456)

Enzymes curated in Swiss-Prot (1 proteins, 1 organisms):
- Arabidopsis thaliana (Mouse-ear cress): FAD2, Delta(12)-fatty-acid desaturase (P46313; experimental; PMID:1730697)

Literature: PMID:1730697, PMID:1989527, PMID:2264826, PMID:475773, PMID:166662
